MNXR204251: reaction in the MetaNetX namespace

Reaction: L-lysine + L-aspartate + L-arginine = Arginyl-Lysyl-Aspartate + 2 H2O
Mass and charge balanced.
Compounds:
- L-lysine (MNXM1364268; chebi:32551), C6H15N2O2, charge 1, SMILES [NH3+]CCCC[C@H]([NH3+])C(=O)[O-]
- L-aspartate (MNXM1364497; chebi:29991), C4H6NO4, charge -1, SMILES [NH3+][C@@H](CC(=O)[O-])C(=O)[O-]
- L-arginine (MNXM739527; chebi:32682), C6H15N4O2, charge 1, SMILES NC(=[NH2+])NCCC[C@H]([NH3+])C(=O)[O-]
- Arginyl-Lysyl-Aspartate (MNXM1560564; vmhM:arglysasp), C16H32N7O6, charge 1, SMILES [H]/N=C(\N)NCCCC(N)C(O)=NC(CCCC[NH3+])C(O)=NC(CC(=O)O)C(=O)O
- H2O (WATER; mnx:WATER), H2O, charge 0, SMILES [H]O[H]

The same reaction in each source database:
- VMH ARGLYSASPr: 2 Water + Arginyl-Lysyl-Aspartate => L-aspartate + L-lysine + L-arginine
